GPI8 (SGD:S000002739)
GO-CAM causal activity model. Organism: Saccharomyces cerevisiae S288C.

Annotated activities:
- GPI8 has GPI-anchor transamidase activity [PMID 10793132]
- GPI8 acts in attachment of GPI anchor to protein [PMID 11598210]
- GPI8 acts in attachment of GPI anchor to protein (input GAS1) [PMID 10727241]
Other statements:
- GPI8 (located in endoplasmic reticulum membrane) [PMID 8978684]
- GPI8 (located in endoplasmic reticulum) [PMID 26928762]
- GPI8 (part of GPI-anchor transamidase complex) [PMID 11598210]